slc15a2 (ZFIN:ZDB-GENE-030131-5866)
Organism: Danio rerio
Type: Gene Ontology causal activity model

Annotated activities:
- slc15a2 has dipeptide transmembrane transporter activity [direct assay: PMID 16317081]
- slc15a2 acts causally upstream of or within response to yeast [direct assay: PMID 23947337]